Yilmaz2016 - Genome scale metabolic model - Caenorhabditis elegans (iCEL1273) (BioModels MODEL1604210000): Steroid hormone biosynthesis
Organism: Caenorhabditis elegans
2 reactions and 72 genes.

1. dihydrotestosterone:NADP+ delta4-oxidoreductase (RC02497)
   Testosterone + Nicotinamide adenine dinucleotide phosphate - reduced + H+ → 5alpha-Dihydrotestosterone + Nicotinamide adenine dinucleotide phosphate  (cytosol)
   Genes: srdf-3 [B0024.13] or srdf-2.2 [F42F12.3]

2. UDP-glucuronate-androsterone glucuronyltransferase (RC02478)
   Androsterone + UDP-D-glucuronate → androsterone glucuronide + UDP  (cytosol)
   Genes: C03A7.13 or C55H1.1 or F10D2.12 or F54C1.1 or H10D18.6 or ugt-67 [H23N18.4] or K04A8.10 or ugt-1 or ugt-10 or ugt-11 or ugt-12 or ugt-13 or ugt-14 or ugt-15 or ugt-16 or ugt-17 or ugt-18 or ugt-19 or ugt-2 or ugt-20 or ugt-21 or ugt-22 or ugt-23 or ugt-24 or ugt-25 or ugt-26 or ugt-27 or ugt-29 or ugt-3 or ugt-30 or ugt-31 or ugt-32 or ugt-33 or ugt-34 or ugt-35 or ugt-36 or ugt-37 or ugt-38 or ugt-39 or ugt-4 or ugt-40 or ugt-41 or ugt-42 or ugt-43 or ugt-44 or ugt-45 or ugt-46 or ugt-47 or ugt-48 or ugt-49 or ugt-5 or ugt-50 or ugt-51 or ugt-52 or ugt-53 or ugt-54 or ugt-55 or ugt-56 or ugt-58 or ugt-59 or ugt-6 or ugt-60 or ugt-61 or ugt-62 or ugt-63 or ugt-64 or ugt-65 or ugt-7 or ugt-8 or ugt-9

Genes: srdf-3, srdf-2.2, C03A7.13, C55H1.1, F10D2.12, F54C1.1, H10D18.6, ugt-67, K04A8.10, ugt-1, ugt-10, ugt-11, ugt-12, ugt-13, ugt-14, ugt-15, ugt-16, ugt-17, ugt-18, ugt-19, ugt-2, ugt-20, ugt-21, ugt-22, ugt-23, ugt-24, ugt-25, ugt-26, ugt-27, ugt-29, ugt-3, ugt-30, ugt-31, ugt-32, ugt-33, ugt-34, ugt-35, ugt-36, ugt-37, ugt-38, ugt-39, ugt-4, ugt-40, ugt-41, ugt-42, ugt-43, ugt-44, ugt-45, ugt-46, ugt-47, ugt-48, ugt-49, ugt-5, ugt-50, ugt-51, ugt-52, ugt-53, ugt-54, ugt-55, ugt-56, ugt-58, ugt-59, ugt-6, ugt-60, ugt-61, ugt-62, ugt-63, ugt-64, ugt-65, ugt-7, ugt-8, ugt-9